chitin degradation III (Serratia)

Organisms with evidence: Serratia marcescens, Bacillus thuringiensis serovar kurstaki, Thermococcus kodakarensis KOD1, Escherichia coli str. K-12 substr. MG1655, Acetivibrio thermocellus ATCC 27405, Nepenthes rafflesiana, Vibrio cholerae 569B, Nepenthes alata, Arabidopsis thaliana
Source: MetaCyc
The source copy stores no step order; order and directions below are inferred from shared metabolites.

Identifier: PWY-7822
Pathway class: Chitin Degradation
Expected taxonomic range: Bacteria
Key reactions: lytic chitin monoxygenase

Reaction steps:
1. chitin + oxygen + a reduced unknown electron carrier => [(1→4)-β-N-acetyl-D-glucosaminyl]n-(1→4)-2-(acetylamino)-2-deoxy-D-glucono-1,5-lactone + a chitodextrin + an oxidized unknown electron carrier + H2O (EC 1.14.99.53; RXN-18080)
   enzyme: lytic chitin monoxygenase [Serratia marcescens], encoded by cbp (O83009); cofactors: Cu2+; inhibited by EDTA
   enzyme: lytic chitin monoxygenase [Bacillus thuringiensis serovar kurstaki], encoded by lpmO10A (A0A0C5K362); cofactors: Cu2+
2. [(1→4)-β-N-acetyl-D-glucosaminyl]n-(1→4)-2-(acetylamino)-2-deoxy-D-glucono-1,5-lactone + H2O => [(1→4)-β-N-acetyl-D-glucosaminyl]n-(1→4)-N-acetyl-2-deoxy-2-amino-D-gluconate + H+ (RXN-18079; spontaneous)
3. [(1→4)-β-N-acetyl-D-glucosaminyl]n-(1→4)-N-acetyl-2-deoxy-2-amino-D-gluconate + H2O => N,N'-diacetylchitobiose + N-acetyl-D-glucosaminate (EC 3.2.1.200; RXN-18084)
   enzyme: exo-chitinase (non-reducing end) [Serratia marcescens], encoded by chiB (P11797); inhibited by allosamidin; located in extracellular space
4. chitin + H2O => 2 chitodextrin (EC 3.2.1.14; 3.2.1.14-RXN)
   enzyme: chitinase, gene not recorded (protein chitinase C1); inhibited by allosamidin
   enzyme: endo-chitinase [Thermococcus kodakarensis], encoded by chiA (Q9UWR7); located in extracellular space
   enzyme: endochitinase [Escherichia coli], encoded by chiA (b3338); located in extracellular space, periplasm (sensu Gram-negative Bacteria)
   enzyme: endochitinase [Clostridium thermocellum], encoded by chiA (A3DC30)
   enzyme: acidic endochitinase [Nepenthes rafflesiana], encoded by Chit1 (Q06SN0); located in extracellular space
   enzyme: endochitinase [Vibrio cholerae], encoded by chiA (Q9ZFP7); located in extracellular space
   enzyme: endochitinase [Nepenthes alata], encoded by CHIT1 (A9ZMK1)
   enzyme: endo-chitinase [Serratia marcescens], encoded by chiC
5. a chitodextrin + H2O => 2 N,N'-diacetylchitobiose (EC 3.2.1.200; RXN-12309)
   enzyme: chitodextrinase (non-reducing end) [Arabidopsis thaliana], encoded by CHIC (At4g19810); located in cell wall (sensu Viridiplantae)
   enzyme: chitodextrinase (non-reducing end) [Thermococcus kodakarensis], encoded by chiA (Q9UWR7); located in extracellular space
   enzyme: chitodextrinase (non-reducing end) [Serratia marcescens], encoded by chiB (P11797); located in extracellular space
   follows step 1
6. a chitodextrin + H2O => 2 N,N'-diacetylchitobiose (EC 3.2.1.201; RXN-18083)
   enzyme: exo-chitinase (reducing end) [Serratia marcescens], encoded by chiA (P07254); inhibited by allosamidin; located in extracellular space
   follows step 1, 4
7. N,N'-diacetylchitobiose + H2O => 2 N-acetyl-D-glucosamine (EC 3.2.1.52; RXN-12625)
   enzyme: N-acetyl-β-glucosaminidase [Serratia marcescens], encoded by chb (Q54468); located in outer membrane (sensu Gram-negative Bacteria)
   follows step 5, 3

Genes (9): cbp, lpmO10A, chiB, chiA, Chit1, CHIT1, chiC, CHIC, chb
